Caption: Experiments undertaken in the present study. The pictograms follow the flow of experiments conducted to identify and characterize the AAC–OFC pathway in mice. The key point of each experiment is presented in a blue box. AAC = auditory association cortex; AEP = auditory-evoked potential; CNO = clozapine-N-oxide; DREADD = designer receptor exclusively activated by designer drug; OFC = orbitofrontal cortex.
Paper: Cortico-cortical connectivity behind acoustic information transfer to mouse orbitofrontal cortex is sensitive to neuromodulation and displays local sensory gating: relevance in disorders with auditory hallucinations?. Anushree Tripathi, et al. J Psychiatry Neurosci. 2021 May;46(3):E371-E387. PMC8327972, F1
Pathway figure: Cortico-cortical connectivity behind acoustic information transfer to mouse orbitofrontal cortex is sensitive to neuromodulation and displays local sensory gating: relevance in disorders with auditory hallucinations?
